Cholesterol, VLDL
Rattus norvegicus, Comparative Toxicogenomics Database, MeSH D015243

Effects on cell and tissue processes:
- [Carbon Tetrachloride affects cholesterol homeostasis] which results in increased abundance of Cholesterol, VLDL, in Serum (PMID 27185181)
- corilagin inhibits the reaction [[Streptozocin results in decreased cholesterol homeostasis] which results in increased abundance of Cholesterol, VLDL], in Serum (PMID 30582900)
- esculetin inhibits the reaction [[Carbon Tetrachloride affects cholesterol homeostasis] which results in increased abundance of Cholesterol, VLDL], in Serum (PMID 27185181)
- Glyburide inhibits the reaction [[Streptozocin results in decreased cholesterol homeostasis] which results in increased abundance of Cholesterol, VLDL], in Serum (PMID 30582900)
- Hymecromone inhibits the reaction [[Carbon Tetrachloride affects cholesterol homeostasis] which results in increased abundance of Cholesterol, VLDL], in Serum (PMID 27185181)
- [lead acetate results in decreased cholesterol homeostasis] which results in increased abundance of Cholesterol, VLDL, in Plasma (PMID 30251767)
- Plant Oils inhibits the reaction [[lead acetate results in decreased cholesterol homeostasis] which results in increased abundance of Cholesterol, VLDL], in Plasma (PMID 30251767)
- scoparone inhibits the reaction [[Carbon Tetrachloride affects cholesterol homeostasis] which results in increased abundance of Cholesterol, VLDL], in Serum (PMID 27185181)
- [Streptozocin results in decreased cholesterol homeostasis] which results in increased abundance of Cholesterol, VLDL, in Serum (PMID 30582900)
- 7-hydroxycoumarin inhibits the reaction [[Streptozocin affects cholesterol metabolic process] which results in increased abundance of Cholesterol, VLDL], in Serum (PMID 36650709)
- Arbutin inhibits the reaction [[Isoproterenol affects cholesterol metabolic process] which results in increased abundance of Cholesterol, VLDL], in Plasma (PMID 32757845)
- [[Cadmium Chloride results in increased abundance of Cadmium] which affects cholesterol metabolic process] which results in increased abundance of Cholesterol, VLDL, in Serum (PMID 33280922)
- [[cypermethrin co-treated with decamethrin co-treated with fenvalerate co-treated with cyhalothrin co-treated with Allethrins] affects cholesterol metabolic process] which affects the abundance of Cholesterol, VLDL, in Serum (PMID 35678313)
- Diosgenin inhibits the reaction [[Streptozocin affects cholesterol metabolic process] which results in increased abundance of Cholesterol, VLDL], in Plasma (PMID 35305976)
- [Ethanol affects cholesterol metabolic process] which results in increased abundance of Cholesterol, VLDL, in Serum (PMID 33645892)
- [Isoproterenol affects cholesterol metabolic process] which results in increased abundance of Cholesterol, VLDL, in Plasma (PMID 32757845, 33242989)
- [Pyrethrins affects cholesterol metabolic process] which results in increased abundance of Cholesterol, VLDL, in Serum (PMID 35678313)
- [Streptozocin affects cholesterol metabolic process] which results in increased abundance of Cholesterol, VLDL, in Plasma (PMID 35305976)
- [Streptozocin affects cholesterol metabolic process] which results in increased abundance of Cholesterol, VLDL, in Serum (PMID 36650709)
- Tramadol promotes the reaction [[Ethanol affects cholesterol metabolic process] which results in increased abundance of Cholesterol, VLDL], in Serum (PMID 33645892)
- zingiberene inhibits the reaction [[Isoproterenol affects cholesterol metabolic process] which results in increased abundance of Cholesterol, VLDL], in Plasma (PMID 33242989)
- Acetylcysteine inhibits the reaction [[Dimethoate results in decreased lipid homeostasis] which results in increased abundance of Cholesterol, VLDL], in Plasma (PMID 26769589)
- [Dimethoate results in decreased lipid homeostasis] which results in increased abundance of Cholesterol, VLDL, in Plasma (PMID 26769589)
- [[Cadmium Chloride results in increased abundance of Cadmium] which affects lipid metabolic process] which results in increased abundance of Cholesterol, VLDL, in Serum (PMID 38712533)
- Cadmium promotes the reaction [[Dietary Fats affects lipid metabolic process] which results in increased abundance of Cholesterol, VLDL], in Serum (PMID 39142430)
- [Dietary Fats affects lipid metabolic process] which results in increased abundance of Cholesterol, VLDL, in Serum (PMID 39142430)
- 4-(1-(4-tert-butylphenyl)-2-oxo-4-pyrrolidinyl)methoxybenzoic acid inhibits the reaction [[tyloxapol results in increased very-low-density lipoprotein particle assembly] which results in increased abundance of Cholesterol, VLDL], in Serum (PMID 12809954)
- [tyloxapol results in increased very-low-density lipoprotein particle assembly] which results in increased abundance of Cholesterol, VLDL, in Serum (PMID 12809954)
